methanofuran biosynthesis

Source: MetaCyc pathway diagram

Identifier: PWY-5254

Processes:
1. 2 D-glyceraldehyde 3-phosphate => (5-formylfuran-3-yl)methyl phosphate + 2 H2O + phosphate
   catalysed by: MfnB
2. ala + (5-formylfuran-3-yl)methyl phosphate => [5-(aminomethyl)furan-3-yl]methyl phosphate + pyruvate
   catalysed by: MfnC
3. ATP + [5-(aminomethyl)furan-3-yl]methyl phosphate => [5-(aminomethyl)furan-3-yl]methyl diphosphate + ADP
   catalysed by: MfnE
4. tyr + H+ => tyramine + CO2
   catalysed by: tyrosine decarboxylase / dopa decarboxylase; tyrosine decarboxylase; dopa decarboxylase / tyrosine decarboxylase; tyrosine decarboxylase 2; MfnA (needs or is activated by PLP) (inhibited by o-methylhydroxylamine, hydroxylamine)
5. glu + tyramine + ATP => γ-glutamyltyramine + phosphate + ADP + H+
   catalysed by: MfnD
6. γ-glutamyltyramine + [5-(aminomethyl)furan-3-yl]methyl diphosphate => diphosphate + (4-{4-[2-(γ-L-glutamylamino)ethyl]phenoxymethyl}furan-2-yl)methanamine
   catalysed by: MfnF
7. (4-{4-[2-(γ-L-glutamylamino)ethyl]phenoxymethyl}furan-2-yl)methanamine + 6 glu => 6 H2O + methanofuran d
8. (4-{4-[2-(γ-L-glutamylamino)ethyl]phenoxymethyl}furan-2-yl)methanamine + 2 glu => methanofuran b + 2 H2O
